protease subunit HflC (hflC, PA4941)

Organism: Pseudomonas aeruginosa PAO1
Location: Outer Membrane Vesicle
General function: negative regulation of proteolysis, regulation of peptidase activity

Reactions
a protein + H2O => n a peptide
a protein + H2O => a peptide
an oligopeptide + H2O => a peptide

Gene Ontology
Component: integral component of membrane; membrane
Process: negative regulation of proteolysis; regulation of peptidase activity